# USP9X
Organism: Homo sapiens
Identifier: Q93008
Protein name: Ubiquitin carboxyl-terminal hydrolase 9X

Regulation collected from pathway and interaction resources:
- MAP3K1 (Mitogen-activated protein kinase kinase kinase 1) acts on USP9X [PhosphoPoint, SPIKE; PMID 14743216, 17145710]
- CCNB1+CDK1 complex activates USP9X [SIGNOR; PMID 32152317]
- CDC14B (Dual specificity protein phosphatase CDC14B) inhibits USP9X [REACH, SIGNOR; PMID 32152317]
- CDK1 (Cyclin-dependent kinase 1) activates USP9X [PhosphoSite, REACH, SIGNOR; PMID 32152317]
- AR (Androgen receptor) regulates transcription of USP9X [HTRIdb; PMID 20610535]
- hsa-miR-26b-5p targets the mRNA of USP9X [miRTarBase; PMID 24890815, 33767588]
- hsa-miR-142-5p targets the mRNA of USP9X [miRTarBase; PMID 38632655]
- hsa-miR-6838-5p targets the mRNA of USP9X [miRTarBase; PMID 34856948]
- Dephosphorylation at Ser2547 by CDC14B [SIGNOR; PMID 32152317]
- Phosphorylation at Ser2547 by CDK1 [PhosphoSite, REACH, SIGNOR; PMID 32152317]; CCNB1 [PhosphoSite, REACH, SIGNOR; PMID 32152317]
- Binding partners, no direction known: AFDN [HINT, HPRD; PMID 10620020, 9722616]; DCX [HPRD, Lit-BM-17; PMID 15607950]; ITCH [BioGRID, InnateDB; PMID 19341794, 17038327]; NUAK1 [HINT, SPIKE; PMID 18254724, 32707033, 16306228, 17145710]; UBC [BioGRID, HINT; PMID 30914461, 29576527, 34642328, 36114200]

Intercellular roles and location: intracellular, transmembrane